SynGO synapse annotation of Slc8a3
GO-CAM causal activity model. Organism: Rattus norvegicus.
Rationale: Ultrastructural localization of NCX3 in the cerebral cortex and hippocampus. Preembedding immunoperoxidase and silver-enhanced immunogold procedures were used. Figure 6b: in CA3 stratum radiatum, several dendritic profiles contain clumps of immunoreactivity associated to microtubules, mitochondria and to plasmalemma. 6c: immunogold labelling associated with the plasma membrane near the postsynaptic density in a dendrite. 6d,e: labelled dendritic spines. Table 1 presents a quantification of the immunolabeling, and shows that the majority of NCX3 profiles the cerebral cortex and in hippocampus are in dendrites and spines. Antibody: 'a rabbit polyclonal IgG antibody generously provided by Dr. K.D. Philipson'. Figure 1 demonstrated antibody specificity in western blotting of hippocampus, heart and cortex homogenates in comparison with a recombinant protein produced in HEK cells. Strong WB signals with little cross-reactivity are a good indication for the antibody specificity.. Experimental description: 'Sprague-Dawley male adult albino rats (200-300 g) were used in these studies'
Gene products: Slc8a3

Annotated activities:
1. activity of Slc8a3 [PMID 16914199]
   occurs in: postsynaptic membrane (part of cerebral cortex) [PMID 16914199]
2. activity of Slc8a3 [PMID 16914199]
   occurs in: postsynaptic membrane (part of hippocampal formation) [PMID 16914199]